Level of organisation: Molecular
Cell type: eukaryotic cell
Component: process tubulin binding (GO:0015631), object tubulin (PR:000028799), action increased
Component: object tubulin complex (GO:0045298), action disrupted
Downstream events: Disruption, Microtubule dynamics; Altered, Chromosome number
Taxa (evidence): mouse (high), Homo sapiens (moderate), rat (moderate), Xenopus laevis (high)
Life stages: All life stages (high)
Sex: Mixed (high)

Name: Binding, Tubulin
Key event 718, AOP-Wiki

Part of:
- Chemical binding to tubulin in oocytes leading to aneuploid offspring (AOP 106, as molecular initiating event)

How it works:
The site of action is the tubulin in the cytoplasm. Tubulins represent a large superfamily, and several isotypes are described for both α and β tubulin in mammalian cells [Luduena, 2013]. At least six different isotypes of the α subunit are known, while eight isotypes are known for the β subunit. These subunits share a high degree of homology (90% similarity). In addition to α- and β-tubulin, other tubulin homologues have been identified (γ, δ and ε), but their roles in the life cycle of the cell are uncertain [Bhattacharya and Cabral, 2009]. All available isotypes are incorporated within microtubules, although with different tissue distributions in normal cells [Berrieman et al., 2004]. The currently known microtubule-disrupting agents bind to all isotypes, having only a slight preference for one over another [Miller et al., 2010].
Binding sites on the α/β-tubulin heterodimer: Conventionally, microtubule-interfering agents are categorized into two main groups: (1) microtubule destabilizers, including colchicine and a variety of vinca alkaloids; and (2) microtubule stabilizers, including taxanes and epothilones. Most agents interact with known binding pockets of α/β-tubulin; however, there are compounds that bind to tubulin on undefined sites. Three distinct sites are well characterized in the literature [Marchetti et al., 2016; Botta et al., 2009]: (1) the colchicine-binding domain at the interface between the α- and β-tubulin dimers; (2) the vinca domain surrounding the GTP binding site on β- and α-tubulin; and, (3) the taxane domain located on β-tubulin [Botta et al., 2009].
Colchicine binding domain on tubulin: The colchicine binding domain is a deep pocket located at the α/β interface of tubulin heterodimers. Crystal structures for tubulin and different ligands are available, although their resolution is not high [Lu et al., 2012; Massarotti et al., 2012]. Notwithstanding its deep location, significant conformational changes in the protein are necessary for accommodating the inhibitors. Both the A and C rings of colchicine are necessary for high affinity binding, while the B ring may only function as a linker between the other two. Three methoxy residues are present in the A ring and all of them are involved in the high affinity binding to tubulin. The C ring of colchicine interacts through van der Waals contacts with Valα181, Serα178, and Valβ315. The carbonyl group behaves as a hydrogen bond acceptor, interacting with Val181a. The A ring is buried in a hydrophobic pocket delimited by Lysβ352, Asnβ350, Leuβ378, Alaβ316, Leuβ255, Lysβ254, Alaβ250, and Leuβ242, and the methoxy group at position 3 is involved in a hydrogen bond interaction within the thiol group of Cysβ241 [Marchetti et al., 2016]. Different ligands may compete with colchicine for the same binding site, even in the absence of high structural correspondence [Lu et al., 2012].
There is no OECD guideline for measuring chemical binding to tubulin, however, binding of colchicine to tubulin is one of the most studied chemical interactions with biological materials and methodology for its measurement is well established and standardized [Hamel and Lin, 1981; Verdier-Pinard et al., 1998].

How it is measured or detected:
Binding properties to tubulin are generally evaluated in vitro, typically on tubulin extracts derived from brain tissues [Miller and Wilson 2010]. To determine whether a compound can bind to tubulin, a competitive [3H]colchicine tubulin-binding assay is conducted in vitro to measure whether the binding of colchicine is inhibited by the presence of the test agent [Verdier-Pinard et al. 1998]. A reaction mixture containing tubulin, [3H]colchicine and a potential inhibitor is incubated and after the addition of the scintillation fluid, the radioactivity of [3H]colchicine-bound tubulin is measured using a scintillation counter. The reduction of [3H]colchicine-bound tubulin value is inversely proportional to the test agent binding affinity [Hamel and Lin 1981]. A reaction mixture with only tubulin and [3H]colchicine is generally used as an experimental control standard. The inhibition constant (Ki) of colchicine is 5.75 μM [Zavala et al. 1980] and the ability of new chemicals to interfere with colchicine binding to tubulin is benchmarked against this value.

Taxonomic applicability:
Chemical binding to tubulin has been measured in somatic and germ cells in a variety of species, from rodents in vivo to human cells in culture. Theoretically, chemical binding to tubulin can occur in any cell type in any organism.

References:
Berrieman HK, Lind MJ, Cawkwell L. 2004. Do beta-tubulin mutations have a role in resistance to chemotherapy? Lancet Oncol 5:158-164.
Bhattacharya R, Cabral F. 2009. Molecular basis for class V beta-tubulin effects on microtubule assembly and paclitaxel resistance. J Biol Chem 284:13023-13032.
Botta M, Forli S, Magnani M, Manetti F. 2009. Molecular Modeling Approaches to Study the Binding Mode on Tubulin of Microtubule Destabilizing and Stabilizing Agents. In: Carlomagno T, editor. Tubulin-Binding Agents: Springer Berlin Heidelberg. p 279-328.
Clement MJ, Rathinasamy K, Adjadj E, Toma F, Curmi PA, Panda D. 2008. Benomyl and colchicine synergistically inhibit cell proliferation and mitosis: evidence of distinct binding sites for these agents in tubulin. Biochemistry 47:13016-13025.
Cutts JH, Beer CT, Noble RL. 1960. Biological properties of Vincaleukoblastine, an alkaloid in Vinca rosea Linn, with reference to its antitumor action. Cancer Res 20:1023-1031.
D'Amato RJ, Lin CM, Flynn E, Folkman J, Hamel E. 1994. 2-Methoxyestradiol, an endogenous mammalian metabolite, inhibits tubulin polymerization by interacting at the colchicine site. Proc Natl Acad Sci USA 91:3964-3968.
Desbene S, Giorgi-Renault S. 2002. Drugs that inhibit tubulin polymerization: the particular case of podophyllotoxin and analogues. Curr Med Chem Anticancer Agents 2:71-90.
Engelborghs Y. 1998. General features of the recognition by tubulin of colchicine and related compounds. Eur Biophys J 27:437-445.
Garland DL. 1978. Kinetics and mechanism of colchicine binding to tubulin: evidence for ligand-induced conformational change. Biochemistry 17:4266-4272.
Gigant B, Wang C, Ravelli RB, Roussi F, Steinmetz MO, Curmi PA, Sobel A, Knossow M. 2005. Structural basis for the regulation of tubulin by vinblastine. Nature 435:519-522.
Hamel E, Lin CM. 1981. Stabilization of the colchicine-binding activity of tubulin by organic acids. Biochim Biophys Acta 675:226-231.
Himes RH. 1991. Interactions of the catharanthus (Vinca) alkaloids with tubulin and microtubules. Pharmacol Ther 51:257-267.
Kingston DG. 2009. Tubulin-interactive natural products as anticancer agents. J Nat Prod 72:507-515.
Lambeir A, Engelborghs Y. 1981. A fluorescence stopped flow study of colchicine binding to tubulin. J Biol Chem 256:3279-3282.
Lu Y, Chen J, Xiao M, Li W, Miller DD. 2012. An overview of tubulin inhibitors that interact with the colchicine binding site. Pharm Res 29:2943-2971.
Luduena RF. 2013. A hypothesis on the origin and evolution of tubulin. Int Rev Cell Mol Biol 302:41-185.
Marchetti A, Massarotti A, Yauk CL, Pacchierotti F, Russo A. Submitted. The adverse outcome pathway (AOP) for chemical binding to tubulin in oocytes leading to aneuploid offspring. Environ Mol Mutagen.
Massarotti A, Coluccia A, Silvestri R, Sorba G, Brancale A. 2012. The tubulin colchicine domain: a molecular modeling perspective. ChemMedChem 7:33-42.
Miller HP, Wilson L. 2010. Chapter 1 - Preparation of Microtubule Protein and Purified Tubulin from Bovine Brain by Cycles of Assembly and Disassembly and Phosphocellulose Chromatography. In: Leslie W, John JC, editors. Methods Cell Biol: Academic Press. p 2-15.
Miller LM, Xiao H, Burd B, Horwitz SB, Angeletti RH, Verdier-Pinard P. 2010. Chapter 7 - Methods in Tubulin Proteomics. In: Leslie W, John JC, editors. Methods Cell Biol: Academic Press. p 105-126.
Rai SS, Wolff J. 1996. Localization of the vinblastine-binding site on beta-tubulin. J Biol Chem 271:14707-14711.
Ravelli RB, Gigant B, Curmi PA, Jourdain I, Lachkar S, Sobel A, Knossow M. 2004. Insight into tubulin regulation from a complex with colchicine and a stathmin-like domain. Nature 428:198-202.
Stanton RA, Gernert KM, Nettles JH, Aneja R. 2011. Drugs that target dynamic microtubules: a new molecular perspective. Med Res Rev 31:443-481.
Toso RJ, Jordan MA, Farrell KW, Matsumoto B, Wilson L. 1993. Kinetic stabilization of microtubule dynamic instability in vitro by vinblastine. Biochemistry 32:1285-1293.
Warfield RK, Bouck GB. 1974. Microtubule-macrotubule transitions: intermediates after exposure to the mitotic inhibitor vinblastine. Science 186:1219-1221.
Weisenberg RC, Timasheff SN. 1970. Aggregation of microtubule subunit protein. Effects of divalent cations, colchicine and vinblastine. Biochemistry 9:4110-4116.
Wilson L, Jordan MA, Morse A, Margolis RL. 1982. Interaction of vinblastine with steady-state microtubules in vitro. J Mol Biol 159:125-149.
Xu K, Schwarz PM, Ludueña RF. 2002. Interaction of nocodazole with tubulin isotypes. Drug Dev Res 55:91-96.
Zavala F, Guenard D, Robin JP, Brown E. 1980. Structure--antitubulin activity relationship in steganacin congeners and analogues. Inhibition of tubulin polymerization in vitro by (+/-)-isodeoxypodophyllotoxin. J Med Chem 23:546-549.